Network of pathways involved in respiration, ethylene biosynthesis, and signaling, and ROS production and signaling during the ripening process
Beyond Ethylene: New Insights Regarding the Role of Alternative Oxidase in the Respiratory Climacteric. Seanna Hewitt, et al. Front Plant Sci. 2020;11:543958. PMC7652990, F2

The network of pathways involved in respiration, ethylene biosynthesis, and signaling, and ROS production and signaling during the ripening process. Pathways implicated in the stimulation of AOX expression or activity are indicated by dashed, colored lines. (1) Glyoxylic acid (GLA; green): GLA has been shown to directly activate AOX in vivo via interaction with the two cysteine residues that gate the protein (). In vivo, exogenous GLA application is hypothesized to lead to increased flux through the glyoxylate cycle and, consequently, the TCA cycle (). The latter leads to increased accumulation of NADH, resulting in increased flux of electrons through the cytochrome c (CYTc) pathway and consequent activation of AOX to prevent CYTc overreduction (). (2) Hydrogen sulfide (H2S; purple): sulfides accumulate in the cytoplasm as a result of exogenous treatment with H2S; these can be converted to the amino acid cysteine (). Cysteine, in turn, may directly modulate the activity of the AOX protein in response to stress or developmental changes in cellular redox state (; ). (3) Methyl Jasmonate (MeJA; pink): exogenous treatment with MeJA leads to increased flux through the jasmonic acid biosynthesis pathway and accumulation of JA. JA has been shown to activate MYC, a transcription factor (TF) that enhances the function of ethylene signaling factors, particularly EIN/EIL family TFs, leading to an enhanced ethylene response (; ). It has also been hypothesized that JA can directly influence AOX gene expression, possibly via a similar mechanism, with MYC acting alone or as a complex with other transcription factors to target promoter regions of AOX family genes (). In addition to MYC, JA may regulate additional TFs like RIN, NOR, and cold-induced TFs that target ripening-associated genes (; ). (4) Cold (red): low temperature causes activation of respiratory burst oxidases (NADPH oxidases) embedded in the cell membrane, which produce superoxide that is then converted to hydrogen peroxide (). Continued stimulation of NADPH oxidases leads to accumulation of ROS in the apoplast; these ROS can then be transferred into the cytosol via aquaporin channels (). When redox state is disrupted, both cytosolic ROS and ROS produced in the mitochondria by the CYTc pathway transmit signals to the nucleus to mediate gene expression changes (including activation of AOX; ).

Possible Homo sapiens genes, matched automatically to the figure's text: GLA, MYC, MTR
